Enzyme: sulfoquinovose isomerase
EC 5.3.1.31
Class: Isomerases > Intramolecular oxidoreductases > Interconverting aldoses and ketoses, and related compounds
Systematic name: 6-deoxy-6-sulfo-beta-D-glucopyranose aldose-ketose-isomerase
Also called: yihS (gene name)

## Reaction
- (1) beta-sulfoquinovose = 6-deoxy-6-sulfo-D-fructose
- (2) beta-sulfoquinovose = 6-sulfo-D-rhamnose

## Reactions in KEGG
- 6-Sulfo-beta-D-quinovose <=> 6-Deoxy-6-sulfo-D-fructose (R10765)
- 6-Sulfo-beta-D-quinovose <=> 6-Sulfo-D-rhamnose (R12996)

## Substrates
- beta-sulfoquinovose

## Products
- 6-deoxy-6-sulfo-D-fructose; 6-sulfo-D-rhamnose

## Pathways
- Sulfoquinovose metabolism (ec00566)
- Metabolic pathways (ec01100)

## Comment
- The enzyme, characterized from the bacterium Escherichia coli, is involved in the degradation pathway of sulfoquinovose, the polar headgroup of sulfolipids found in the photosynthetic membranes of all higher plants, mosses, ferns, algae, and most photosynthetic bacteria, as well as the surface layer of some archaea.

## Orthologs
- sulfoquinovose isomerase (sqvD, K28652)
- sulfoquinovose isomerase (yihS, K18479): E. coli yihS

## History
- EC 5.3.1.31 created 2014, modified 2022

## References
- Denger K et al. Sulphoglycolysis in Escherichia coli K-12 closes a gap in the biogeochemical sulphur cycle. Nature 507:114-7 (2014) PMID:24463506
- Sharma M et al. Molecular Basis of Sulfosugar Selectivity in Sulfoglycolysis. ACS Cent Sci 7:476-487 (2021) PMID:33791429
